Reaction: Erythromycin C + dTDP-L-megosamine <-> dTDP + Megalomicin A (SABIO-RK)
Pathways: Biosynthesis of 12-, 14- and 16-membered macrolides; Biosynthesis of secondary metabolites
KEGG Reaction: R06506